Taf12 (MGI:MGI:1913714)
GO-CAM causal activity model. Organism: Mus musculus.

Annotated activities:
- Taf12 has DNA binding [PMID 18722179]
- Taf12 has protein binding; input Kat2a [PMID 16481476]
- Taf12 has protein binding; input Ercc1; occurs in liver; occurs in nucleus [PMID 22323595]
Other statements:
- Taf12 (located in nucleus (part of liver)) [PMID 22323595]
- Taf12 (located in nucleus) [PMID 18722179]
- Taf12 (part of SAGA complex) [PMID 19103755]
- Taf12 (part of transcription factor TFIID complex) [PMID 14580349]